hirip3 (ZFIN:ZDB-GENE-030131-5753)
Organism: Danio rerio
Type: Gene Ontology causal activity model

Annotated activities:
- hirip3 has no recorded molecular function [no data found: GO_REF:0000015]
- hirip3 acts causally upstream of or within brain development [mutant phenotype: PMID 22566537]